Enzyme: EIF3F
Organism: Homo sapiens
Modification: deubiquitination
Protein name: Eukaryotic translation initiation factor 3 subunit F

Substrates and sites (the sources may list a subunit or partner of the modifying enzyme):
NOTCH1: Lys1759 [SIGNOR; PMID 21124883]